apoa1a (ZFIN:ZDB-GENE-990415-14)
Organism: Danio rerio
Type: Gene Ontology causal activity model

Annotated activities:
- apoa1a has cholesterol transfer activity [GO_REF:0000024]
- apoa1a has high-density lipoprotein particle binding [GO_REF:0000024]
- apoa1a has lipid binding [GO_REF:0000024]
- apoa1a has lipid carrier activity [GO_REF:0000024]
- apoa1a acts causally upstream of or within cholesterol biosynthetic process [GO_REF:0000024]
- apoa1a acts causally upstream of or within cholesterol metabolic process [GO_REF:0000024]
- apoa1a acts causally upstream of or within cholesterol efflux [GO_REF:0000024]
- apoa1a acts causally upstream of or within cholesterol transport [GO_REF:0000024]
Other statements:
- apoa1a (located in extracellular region) [GO_REF:0000024]
- apoa1a (located in extracellular region) [PMID 11748832]